RHEA:33591: tetracosanoyl-CoA + sphinganine = N-tetracosanoylsphinganine + CoA + H(+)

Left side:
- tetracosanoyl-CoA [tetracosanoyl-CoA(4−)]: CHEBI:65052; formula C45H78N7O17P3S, charge -4; SMILES CCCCCCCCCCCCCCCCCCCCCCCC(=O)SCCNC(=O)CCNC(=O)[C@H](O)C(C)(C)COP(=O)([O-])OP(=O)([O-])OC[C@H]1O[C@@H](n2cnc3c(N)ncnc32)[C@H](O)[C@@H]1OP(=O)([O-])[O-]
- sphinganine [sphinganine(1+)]: CHEBI:57817; formula C18H40NO2, charge 1; SMILES CCCCCCCCCCCCCCC[C@@H](O)[C@@H]([NH3+])CO
Right side:
- N-tetracosanoylsphinganine: CHEBI:52961; formula C42H85NO3, charge 0; SMILES CCCCCCCCCCCCCCCCCCCCCCCC(=O)N[C@@H](CO)[C@H](O)CCCCCCCCCCCCCCC
- CoA [coenzyme A(4−)]: CHEBI:57287; formula C21H32N7O16P3S, charge -4; SMILES CC(C)(COP(=O)([O-])OP(=O)([O-])OC[C@H]1O[C@@H](n2cnc3c(N)ncnc32)[C@H](O)[C@@H]1OP(=O)([O-])[O-])[C@@H](O)C(=O)NCCC(=O)NCCS
- H(+) [hydron]: CHEBI:15378; formula H, charge 1; SMILES [H+]
Reaction SMILES (left to right): CCCCCCCCCCCCCCCCCCCCCCCC(=O)SCCNC(=O)CCNC(=O)[C@H](O)C(C)(C)COP(=O)([O-])OP(=O)([O-])OC[C@H]1O[C@@H](N2C=NC3=C2N=CN=C3N)[C@H](O)[C@@H]1OP(=O)([O-])[O-].CCCCCCCCCCCCCCC[C@@H](O)[C@@H]([NH3+])CO>>CCCCCCCCCCCCCCCCCCCCCCCC(=O)N[C@@H](CO)[C@H](O)CCCCCCCCCCCCCCC.CC(C)(COP(=O)([O-])OP(=O)([O-])OC[C@H]1O[C@@H](N2C=NC3=C2N=CN=C3N)[C@H](O)[C@@H]1OP(=O)([O-])[O-])[C@@H](O)C(=O)NCCC(=O)NCCS.[H+]
Status: approved, chemically balanced.
Specific form of: sphinganine + a fatty acyl-CoA = an N-acylsphinganine + CoA + H(+) (RHEA:34735)

Enzymes curated in Swiss-Prot (9 proteins, 4 organisms):
- Homo sapiens (Human): CERS3, Ceramide synthase 3 (Q8IU89; physiological direction left-to-right; experimental; PMID:17977534, PMID:26887952); CERS2, Ceramide synthase 2 (Q96G23; physiological direction left-to-right; experimental; PMID:12869556, PMID:17977534, PMID:18165233, PMID:18541923, PMID:29632068); CERS4, Ceramide synthase 4 (Q9HA82; physiological direction left-to-right; experimental; PMID:31916624)
- Mus musculus (Mouse): Cers3, Ceramide synthase 3 (Q1A3B0; physiological direction left-to-right; experimental; PMID:16753040, PMID:22038835); Cers2, Ceramide synthase 2 (Q924Z4; physiological direction left-to-right; experimental; PMID:15823095, PMID:20110363); Cers4, Ceramide synthase 4 (Q9D6J1; physiological direction left-to-right; experimental; PMID:15823095)
- Saccharomyces cerevisiae (strain ATCC 204508 / S288c) (Baker's yeast): LAG1, Ceramide synthase LAG1 (P38703; physiological direction left-to-right; experimental; PMID:12869556)
- Bos taurus (Bovine): CERS2, Ceramide synthase 2 (Q3ZBF8; physiological direction left-to-right; by similarity); CERS4, Ceramide synthase 4 (Q5E9R6; physiological direction left-to-right; by similarity)

Literature: PMID:11387200, PMID:20110363, PMID:18541923, PMID:17977534, PMID:22038835, PMID:12869556, PMID:16753040, PMID:15823095, PMID:18165233
